Chloride Regulation in the Pain Pathway
Chloride Regulation in the Pain Pathway. Theodore J Price, et al. Brain Res Rev. ;60(1):149-170. PMC2903433, F6

There are at least 3 models that could explain the apparent paradox associated with the continued analgesic efficacy of benzodiazepine receptor agonist in the face of a shift in the valence of GABAA receptor antagonist effects in the presence of persistent inflammation. All 3 require a functional separation between depolarizing shifts in Cl− equilibrium potential and γ2 containing GABAA receptors (i.e., those receptors responsive to benzodiazepines). Panel A: Separation in two subpopulations of dorsal horn neurons: In this model, γ2 containing GABAA receptors are enriched in a subpopulation of dorsal horn neurons critical for the establishment of nociceptive threshold and/or the perception of pain (i.e., dorsal horn projection neuron, star 1). There is no shift in Eanion in these neurons, so that GABAA receptor activation is inhibitory, and facilitation of this receptor activation by benzodiazepines is analgesic (star 1). The γ2-containing neuron is post-synaptic to both GABAergic input and excitatory interneurons. A depolarizing shift in Eanion in these excitatory interneurons results in a shift in the valence of GABAAsignaling and a GABA-mediated facilitation of nociceptive behavior (star 2). The density of γ2-containing GABAA receptors in these interneurons would have to be relatively low such that benzodiazepines do not facilitate excitatory GABAergic transmission. The majority of lamina I–II neurons are interneurons (~90%) and these neurons may account for reduced KCC2 expression and excitatory synaptic GABAA responses (star 2) observed following peripheral nerve injury (PNI). Such a model could also account for changes observed in the presence of inflammation if the GABAA receptors on these excitatory interneurons have a higher affinity for muscimol. Panel B: Separation within a dorsal horn neuron: A differential distribution of γ2 containing GABAA receptors and cation-Cl− co-transporters within a dorsal horn neuron critical for nociceptive behavior and the perception of pain could underlie relatively localized changes in Eanion. In this model, there would be little or no change in Eanion around γ2 containing receptors following tissue injury (star 1), whereas a depolarizing shift in Eanion near receptors with a high affinity for muscimol would confer the facilitation of nociceptive transmission observed in the presence of persistent inflammation (star 2). Importantly, such a model is unlikely to account for changes observed following PNI given that a depolarizing shift in Eanion appears to impact the response to both exogenous and endogenous GABAA receptor activation, suggesting that the shift in Eanion is relatively uniform in these neurons. Panel C: Separation with the central terminals of primary afferent neurons. This model is analogous to that described for Panel B, except that the separation of γ2-containing receptors and depolarizing shifts in Eanion occur in the primary afferent. A subset of dorsal horn interneurons make axo-axonic synapses onto incoming afferent fibers (star 1). While the subcellular localization of GABAA subunits and/or NKCC1 is not known in these afferent axons, mechanisms involving the localization of midazolam-sensitive (γ2-containing) GABAA receptors coupled with differences in the localization of inflammation-induced plasticity in Cl− gradients (via changes in NKCC1 expression, localization or activity) could yield pharmacological profiles that account for the preservation of antinociceptive effects of midazolam observed in the presence of both inflammation and nerve injury (star 2).
